Human SRMAtlas: A resource of targeted assays to quantify the complete human proteome
Human SRMAtlas: A resource of targeted assays to quantify the complete human proteome. Ulrike Kusebauch, et al. Cell. ;166(3):766-778. PMC5245710, Figure 6

SRM-based quantification of a protein network in three prostate cancer cell lines, DU145, LNCaP and PC-3, at four time points post-treatment with docetaxel and in untreated controls in comparison to mRNA abundance changes. The microarray-derived functional network was visualized with Ingenuity Pathway Analysis (IPA). The structure of the network is based on the IPA Core Analysis, STRING and Pathway Commons derived direct interactions and indirect relationships. Each heatmap visualizes the log2 abundance change of treated versus control cells for each time in each cell line at the transcript (mRNA) and protein (SRM) level. The signal represents the mean result from two technical replicates at the transcript level and three SRM analyses per sample. See also and .

Possible Homo sapiens genes, matched automatically to the figure's text: PNN, SHMT1, PRPS2, ANLN, STMN1, KIF23, MKI67, PRIM1, NCAPG, PRKDC, PCNA, SRM, HMGN2, RFC3, SPAG5, RFC5, MCM7, MCM2, MCM4, LMNB1, RRM1, NUSAP1, MCM5, UHRF1, TOP2A, TMPO, RRM2, LMNB2, HNRNPA3, IPO5
